OR10X1: pathway-derived functional interactions
Reactome functional interaction network. Organism: Homo sapiens.

OR10X1 is functionally linked, without direction, to [same complex, shared input] GNAL, GNB1, GNG13.